EC 3.3.2.10: soluble epoxide hydrolase (BRENDA) (part 21 of 26)

Source tissue (continued):
- hepatocyte; Mus musculus [Mangels 2016]
- hepatocyte (cytosolic and peroxisomal); Homo sapiens [Enayetallah 2006b]
- hepatocyte (cytosolic and peroxisomal localization); Homo sapiens [Enayetallah 2006b]
- hepatoma cell; Homo sapiens [Oguro 2009a]
- hippocampus; Mus musculus [Shin 2005, Marowsky 2009, Hung 2015]
- HUVEC cell; Homo sapiens [Barbosa-Sicard 2009]
- HUVEC cell (treatment with angiotensin II results in increased expression of soluble epoxide hydrolase at both the mRNA and protein level); Homo sapiens [Ai 2007]
- hypocotyl (the gene is expressed in cotyledon and hypocotyl); Euphorbia lagascae [Edqvist 2003]
- hypothalamus; Rattus norvegicus [Sellers 2005]
- intestinal epithelium (cytosolic localization); Homo sapiens [Enayetallah 2006b]
- intestinal epithelium (exclusively cytosolic); Homo sapiens [Enayetallah 2006b]
- intestine; Homo sapiens [Newman 2005]
- kidney; Rattus norvegicus, Mus musculus, Homo sapiens, Mammalia, Xenopus laevis [DuTeaux 2004, Morisseau 2005, Decker 2009, Olearczyk 2009, Luria 2009, Manhiani 2009, Qiu 2011, Wang 2010, Revermann 2010b, Oguro 2009b, Iliff 2009, Luo 2010, Imig 2009, Purba 2014, Harris 2013, Lee 2012, Mangels 2016]
- kidney (cortex); Homo sapiens, Rattus norvegicus, Mus musculus [Newman 2005]
- kidney (diseased and healthy, primarily vascular localization, low enzyme levels in the surrounding tubules); Homo sapiens [Yu 2004]
- kidney (distribution in proximal tubules but not in the glomerulus or other regions, immunohistochemic analysis); Mus musculus [Oguro 2009b]
- kidney (exceptionally high concentration in the kidney); Homo sapiens [Morisseau 2008]
- kidney (high activity); Mus musculus, Homo sapiens, Rattus norvegicus, Oryctolagus cuniculus, Macaca mulatta [Wixtrom 1985]
- kidney (the activity for epoxyeicosatrienoic acids is elevated 5 to 54fold in renal cortical S9 fraction from the spontaneously hypertensive rats compared to normotensive Wistar-Kyoto rats); Rattus norvegicus [Yu 2000]
- leaf; Nicotiana tabacum, Arabidopsis thaliana, Citrus jambhiri [Newman 2005]
- leaf (meristem shows increased enzyme level compared to expanding and mature leaves); Solanum tuberosum [Newman 2005]
- leaf (meristem, in expanding leaves, not in mature leaves); Solanum tuberosum [Stapleton 1994]
- leukocyte; Rattus norvegicus [Newman 2005]
- liver; Cavia porcellus, Mus musculus, Rattus norvegicus, Oryctolagus cuniculus, Homo sapiens, Gallus gallus, Canis lupus familiaris [Ota 1980, Waechter 1982, Wang 1982, Gill 1983, Meijer 1985a, Prestwich 1985, Meijer 1985b, Hammock 1986, Wixtrom 1988, Schladt 1988a, Schladt 1988b, Miki 1989, Chang 1991, Halarnkar 1992, Dietze 1990, Thomas 1990, Summerer 2002, DuTeaux 2004, Morisseau 2005, Dietze 1991, Yu 2000, Dietze 1993a, Mullen 1999, Dietze 1993b, Haeggstroem 1986]
- liver; further papers [Harris 2006, Cronin 2003, Newman 2005, Draper 1999, Decker 2009, EnayetAllah 2008, Fife 2008, Luria 2009, Qiu 2011, Wang 2010, Oguro 2009b, Tsai 2010, Iliff 2009, Eldrup 2009, Luo 2010, Imig 2009, Cronin 2011, Shihadih 2015, Harris 2013, Mangels 2016]
- liver (S9 fraction); Homo sapiens, Rattus norvegicus [Liu 2015]
- liver (diabetes reduces the amount of sEH protein in the liver and insulin restored the level of protein); Mus musculus [Oguro 2009b]
- liver (embryonic liver); Gallus gallus [Labitzke 2007]
- liver (exceptionally high concentration in the liver); Homo sapiens [Morisseau 2008]
- liver (high activity); Mus musculus, Homo sapiens, Rattus norvegicus, Oryctolagus cuniculus, Macaca mulatta [Wixtrom 1985]
- liver (highest expression); Xenopus laevis [Purba 2014]
- liver (laboratory rats have by far the lowest levels of hepatic sEH among the mammals studied); Rattus norvegicus [Wang 2010]
- liver (sEH protein and expression levels during treatment with different dietary oils, overview); Mus musculus [Mavrommatis 2010]
- liver cancer cell (liver malignant neoplastic tissue and their surrounding non-neoplastic tissues show loss of sEH. Liver cholangiocarcinoma shows significant increase in sEH staining as compared to low or absent staining in corresponding non-neoplastic tissue samples); Homo sapiens [Enayetallah 2006c]
- LNCaP cell; Homo sapiens [Xie 2010]
- lung; Rattus norvegicus, Homo sapiens, Mus musculus, Xenopus laevis [Newman 2005, Decker 2009, Keserue 2008, Revermann 2009, Barbosa-Sicard 2009, Imig 2009, Purba 2014, Harris 2013]
- lung (exclusively cytosolic); Homo sapiens [Enayetallah 2006b]
- lung (immunohistochemical analysis showing the expression of the sEH in lungs from wild-type mice kept under normoxic conditions or after exposure to 21 days hypoxia, overview); Mus musculus [Keserue 2010]
- lung (sEH is expressed in the wall of pulmonary arteries, however, sEH expression is absent in samples from patients with pulmonary hypertension); Homo sapiens [Keserue 2010]
- lung adenocarcinoma cell (low sEH staining); Homo sapiens [Enayetallah 2006c]
- lung squamous cell carcinoma cell; Homo sapiens [Enayetallah 2006c]
- lymph node; Homo sapiens [Newman 2005]
- lymphoid follicle (cytosolic localization); Homo sapiens [Enayetallah 2006b]
- lymphoid follicle (exclusively cytosolic); Homo sapiens [Enayetallah 2006b]
- macrophage; Mus musculus [Manhiani 2009]
- mammary gland; Mus musculus [Newman 2005]
- medulla oblongata; Mus musculus [Bianco 2009]
- microglia; Mus musculus [Hung 2015]
- muscle (striated); Mus musculus [Newman 2005]
- myocardium; Mus musculus, Homo sapiens [Motoki 2008, Monti 2008, Li 2009, Deng 2010]
- myocyte (high level of expression of sEH in atrial and ventricular myocytes); Mus musculus [Qiu 2011]
- neuron; Mus musculus [Bianco 2009, Hung 2015]
- neuron (culture, from hypothalamus); Rattus norvegicus [Sellers 2005]
- neuronal cell; Homo sapiens [Sura 2008]
- NIH-3T3 cell (embryonic cell line); Mus musculus [Mullen 1999]
- oligodendrocyte; Homo sapiens [Sura 2008]
- ovary; Homo sapiens, Mus musculus [Newman 2005, Decker 2009]
- pancreas; Homo sapiens, Xenopus laevis [Newman 2005, Purba 2014]
- pancreatic adenocarcinoma cell line (no staining in adenocarcinoma cells and islet cell tumors but high staining of matched benigns); Homo sapiens [Enayetallah 2006c]
- pancreatic islet; Mus musculus [Luo 2010]
- pancreatic islet (cytosolic localization); Homo sapiens [Enayetallah 2006b]
- pancreatic islet (exclusively cytosolic); Homo sapiens [Enayetallah 2006b]
- placenta; Homo sapiens [Newman 2005]
- plasma; Mus musculus [Schmelzer 2005, Luria 2009]
- prostate; Homo sapiens [Newman 2005]
- prostate adenocarcinoma cell (low to high sEH staining); Homo sapiens [Enayetallah 2006c]
- prostate epithelium (exclusively cytosolic); Homo sapiens [Enayetallah 2006b]
- proximal tubule (renal proximal tubule, cytosolic and peroxisomal); Homo sapiens [Enayetallah 2006b]
- pulmonary artery; Homo sapiens [Harris 2013]
- pulmonary artery smooth muscle cell; Rattus norvegicus [Revermann 2009]
- renal cell carcinoma cell (sEH expression in renal malignant neoplasms and surrounding non-neoplastic tissues is significantly decreased); Homo sapiens [Enayetallah 2006c]
- renal cortex; Homo sapiens [Wang 2013]
- renal proximal tubule; Homo sapiens [Wang 2013]
- renal proximal tubule (cytosolic and peroxisomal localization); Homo sapiens [Enayetallah 2006b]
- seed; Euphorbia lagascae [Edqvist 2003]
- seed (germinating); Glycine max [Newman 2005]
- seed (germination-specific isozyme); Euphorbia lagascae [Newman 2005]
- seed (mature, dry seeds, high enzyme expression level at the very early stage of seed development 13 days after flowering, the expression decreases gradually duting seed development and is nearly ceased at the very late stage 58 days after flowering); Glycine max [Arahira 2000]
- seedling; Glycine max [Blee 1992]
- skin; Rattus norvegicus [Newman 2005]
- skin (EH3 is highly expressed in the skin, the highest expression of EH3 mRNA is in the outer epidermis where the water permeability barrier is formed); Homo sapiens, Mus musculus [Yamanashi 2018]
- small intestine; Cavia porcellus [Miki 1989]
- smooth muscle; Homo sapiens [Newman 2005]
- smooth muscle (of arteriole); Homo sapiens [Sura 2008]
- sperm; Mus musculus [Luria 2009]
- spleen; Rattus norvegicus, Mus musculus, Xenopus laevis [Newman 2005, Luo 2010, Purba 2014]
- stem; Glycine max, Arabidopsis thaliana [Arahira 2000, Newman 2005]
- stomach; Homo sapiens [Newman 2005]
- telencephalon; Mus musculus [Zhang 2009b]
- testis; Rattus norvegicus, Mus musculus [DuTeaux 2004, Newman 2005, Luria 2009]
- testis (high activity); Mus musculus, Homo sapiens, Rattus norvegicus, Oryctolagus cuniculus, Macaca mulatta [Wixtrom 1985]
- theca cell; Homo sapiens [Harris 2013]
- tonsil; Homo sapiens [Newman 2005]
- U-937 cell; Homo sapiens [Iliff 2009]
- urinary bladder; Homo sapiens [Newman 2005]
- uterine endometrium (exclusively cytosolic); Homo sapiens [Enayetallah 2006b]
- uterus; Homo sapiens [Newman 2005]
- vascular endothelium; Homo sapiens [Morisseau 2008]
- vasculature; Homo sapiens [Harris 2013]
- whole body (sEH is highly expressed throughout the body); Homo sapiens, Mus musculus [Decker 2009]

Post-translational modification:
- glycoprotein (the enzyme sequence contains 1 putative O-glycosylation and 3 putative N-glycosylation sites); Mus musculus [Shin 2005]
- phosphoprotein (the enzyme sequence contains 23 putative phosphorylation sites); Mus musculus [Shin 2005]

Variants:
- 129X1/SvJ x C57BL/6 background with targeted disruption of the Ephx2 gene result in Ephx2-null mice. The gene knockout affects the eicosanoid profiles of the muzants; Mus musculus [Liu 2010]
- Ephx2 deletion antagonizes neointimal formation in vivo in an endothelium-dependent manner; Rattus norvegicus [Simpkins 2010]
- Ephx2-/- mice, sEH knockout and its inhibition prevent hyperglycemia in diabetes, but also that sEH knockout enhances islet GSIS through the amplifying pathway and decreases islet cell apoptosis in diabetes. sEH knockout increases Ca2+ response to high glucose and KCl plus diazoxide, and it reduces islet cell apoptosis in streptozotocin-treated mice; Mus musculus [Luo 2010]
- construction of N-truncated murine EH3 and N-truncated+7aa-insert murine EH3 mutants; Mus musculus [Yamanashi 2018]
- construction of knockout mutants of sEH, phenotypes, overview; Mus musculus [Merkel 2010]
- construction of mutants with point mutations in a wild-type SKI sequence motif, some mutant enzymes show altered subcellular localization, expression in tobacco BY-2 cells results in peroxisomal expression for recombinant wild-type and modified enzymes, overview; Mus musculus [Mullen 1999]
- construction of mutants with point mutations in a wild-type SKI sequence motif, some mutant enzymes show altered subcellular localization, overview; Rattus norvegicus [Mullen 1999]
- construction of sEH knockout mice, that show no sex differences in cerebral blood flow and ischemic damage in contrast to wild-type female and male mice; Mus musculus [Zhang 2009b]
- construction of sEH-/- knockout mice, phenotype compared to wild-type, overview; Mus musculus [Mangels 2016]
- enzyme polymorphisms, overview; Homo sapiens [Newman 2005]
- enzyme-deficient male mice show decreased plasma testosterone levels alongside with decreased sperm counts and testicular size, phenotype, overview. Homozygous null mice are viable and fertile and show no phenotype at birth, but progressive depeltion of germ cells in testis. Levels of cholesterol precursors lathosterol and demosterol levels are highly reduced, while stigmasterol and campesterol are unaffected, phenotype, overview; Mus musculus [Luria 2009]
- gene EPHX2 contains several naturally occuring polymorphisms within study populations, some of which resulted in non-synonymous amino acid substitutions; Homo sapiens [Iliff 2009]
- generation of a transgenic mouse model, which overexpresses sEH specifically in neurons. Transgenic mice show increased neuron labeling in cortex and hippocampus with little change in labeling of other brain regions. Despite a 3fold increase in sEH activity in the brain, there is no change in arterial pressure. Immunohistochemical examination of transgenic mouse brain regions, overview; Mus musculus [Bianco 2009]
- genetic deletion of soluble epoxide hydrolase attenuates the inflammatory response in the femoral cuff model, overview; Mus musculus [Revermann 2010a]
- increased sEH gene expression and activity along with renal eicosanoid metabolism participate in the pathogenesis of hypertension in SHRs; Rattus norvegicus [Wang 2010]
- knockdown of sEH in He-p3B cells induces the vascular endothelial growth factor, VEGF, mRNA and cell growth, both of which are suppressed by overexpression of sEH in transfected male BALB/c mice; Homo sapiens [Oguro 2009a]
- male mice lacking the sEH gene had lower systolic blood pressure; Mus musculus [Oguro 2009b]
- mice lacking sEH have significantly higher circulating EET levels and lower blood pressure compared to wild-type mice, administration of an sEH inhibitor significantly lowers blood pressure in various rodent models of hypertension, and Ephx2 is a susceptibility gene for hypertension-associated heart failure, overview; Mus musculus [Deng 2010]
- mice with targeted disruption of the Ephx2 gene coding for soluble epoxide hydrolase have normal heart anatomy and basal contractile function, but have higher fatty acid epoxide:diol ratios in plasma and cardiomyocytes cell culture media. The heart have improved recovery of left ventricular developed pressure and less infarction after 20 min ischemia, compared with wild-type. Perfusion with 14,15-epoxyeicosa-5(Z)-enoic acid before ischemia abolishes this cardioprotective phenotype. Enzyme null mice exhibit increased cardiac expression of glycogen synthase kinase-3beta phosphoprotein after ischemia; Mus musculus [Seubert 2006]
- soluble epoxide hydrolase gene deletion attenuates renal injury and inflammation with DOCA-salt hypertension; Mus musculus [Manhiani 2009]
- the selectivity factor E reflecting the relative rate of the reaction of the two enantiomers is only 4.6 for the wild-type enzyme, in slight favor of the (S)-product, a value of 10.8 is observed with the natural EH variant IS002B1 with the three amino acid exchanges A217V, K332E and A390E. A value of 7.4 is observed with the natural variant IR003B1 with the amino acid exchange R219G, a value of 6.6 is observed with the natural variant IB001C2 with the amino acid exchange F340Y, a value of 6.4 is observed with the natural variant IE001H6 with the amino acid exchange A327V, a value of 6.2 is observed with the natural variant IS001H8 with the amino acid exchange A327V and a value of 5.5 is observed with the natural variant IL001D4 with the amino acid exchange P222S; Aspergillus niger [Reetz 2004]
- C154Y (a naturally occuring polymorphism, the substitutions results in an enzyme with increased epoxide hydrolase activity, the mutation is associated with with ischemic stroke risk); Homo sapiens [Iliff 2009]
- C154Y (single nucleotide polymorphisms of gene EPHX2, the mutation leads to slightly reduced cell death); Mus musculus [Merkel 2010]
- C154Y (site-directed mutagenesis, the mutant shows a hydrolase/phosphatase ratio of 2.2, compared to the wild-type ratio of 1.0); Homo sapiens [Srivastava 2004]
- C154Y (the mutant has a significantly higher phosphatase activity than wild type); Homo sapiens [Morisseau 2014]
- C780T (naturally occuring mutation involved in renal cortex of Wistar-Kyoto rats); Rattus norvegicus [Wang 2010]
- D11A inactive; Homo sapiens [Cronin 2008]
- D11N mutant with strongly reduced phosphatase activity of sEH (2fold decrease in Km and 9fold decrease in kcat compared to the wild type enzyme), the N-terminal domain has phosphatase activity, the C-terminal domain has epoxide hydrolase activity; Homo sapiens [Cronin 2008]
- D184A the mutation results in a complete loss of the phosphatase activity of sEH, the N-terminal domain has phosphatase activity, the C-terminal domain has epoxide hydrolase activity; Homo sapiens [Cronin 2008]

References:
[Wixtrom 1985] Wixtrom, R.N.; Hammock, B.D. Membrane-bound and soluble-fraction epoxide hydrolases (1985), Biochem. Pharmacol. Toxicol., 1, 1-93.
[Ota 1980] Ota, K.; Hammock, B.D. Cytosolic and microsomal epoxide hydrolases: differential properties in mammalian liver (1980), Science, 207, 1479-1481.
[Waechter 1982] Waechter, F.; Merdes, M.; Bieri, F.; Staeubli, W.; Bentley, P. Purification and characterization of a soluble epoxide hydrolase from rabbit liver (1982), Eur. J. Biochem., 125, 457-461.
[Wang 1982] Wang, P.; Meijer, J.; Guengerich, F.P. Purification of human liver cytosolic epoxide hydrolase and comparison to the microsomal enzyme (1982), Biochemistry, 21, 5769-5776.
[Gill 1983] Gill, S.S. Purification of mouse liver cytosolic epoxide hydrolase (1983), Biochem. Biophys. Res. Commun., 112, 763-769.
[Meijer 1985a] Meijer, J.; Depierre, J.W. Properties of cytosolic epoxide hydrolase purified from the liver of untreated and clofibrate-treated mice. Purification procedure and physiochemical characterization of the pure enzymes (1985), Eur. J. Biochem., 148, 421-430.
[Prestwich 1985] Prestwich, G.D.; Hammock, B.D. Rapid purification of cytosolic epoxide hydrolase from normal and clofibrate-treated animals by affinity chromatography (1985), Proc. Natl. Acad. Sci. USA, 82, 1663-1667.
[Meijer 1985b] Meijer, J.; Depierre, J.W. Properties of cytosolic epoxide hydrolase purified from the liver of untreated and clofibrate-treated mice. Characterization of optimal assay conditions, substrate specificity and effects of modulators on the catalytic activity (1985), Eur. J. Biochem., 150, 7-16.
[Hammock 1986] Hammock, B.D.; Prestwich, G.D.; Loury, D.N.; Cheung, P.Y.K.; Eng, W.S.; Park, S.K.; Moody, D.E.; Silva, M.H.; Wixtrom, R.N. Comparison of crude and affinity purified cytosolic epoxide hydrolases from hepatic tissue of control and clofibrate-fed mice (1986), Arch. Biochem. Biophys., 244, 292-309.
[Wixtrom 1988] Wixtrom, R.N.; Silva, M.H.; Hammock, B.D. Affinity purification of cytosolic epoxide hydrolase using derivatized epoxy-activated Sepharose gels (1988), Anal. Biochem., 169, 71-80.
[Schladt 1988a] Schladt, L.; Hartman, R.; Woerner, W.; Thomas, H.; Oesch, F. Purification and characterization of rat-liver cytosolic epoxide hydrolase (1988), Eur. J. Biochem., 176, 31-37.
[Schladt 1988b] Schladt, L.; Thomas, H.; Hartmann, R.; Oesch, F. Human liver cytosolic epoxide hydrolases (1988), Eur. J. Biochem., 176, 715-723.
[Miki 1989] Miki, I.; Shimizu, T.; Seyama, Y.; Kitamura, S.; Yamaguchi, K.; Sano, H.; Ueno, H.; Hiratsuka, A.; Watanabe, T. Enzymic conversion of 11,12-leukotriene A4 to 11,12-dihydroxy-5,14-cis-7,9-trans-eicosatetraenoic acid. Purification of an epoxide hydrolase from the guinea pig liver cytosol (1989), J. Biol. Chem., 264, 5799-5805.
[Blee 1992] Blee, E.; Schuber, F. Occurence of fatty acid epoxide hydrolases in soybean (Glycine max) (1992), Biochem. J., 282, 711-714.
[Chang 1991] Chang, C.; Gill, S.S. Purification and characterization of an epoxide hydrolase from the peroxisomal fraction of mouse liver (1991), Arch. Biochem. Biophys., 285, 276-284.
[Halarnkar 1992] Halarnkar, P.P.; Nourooz-Zadeh, J.; Kuwano, E.; Jones, A.D.; Hammock, B.D. Formation of cyclic products from the diepoxide of long-chain fatty esters by cytosolic epoxide hydrolase (1992), Arch. Biochem. Biophys., 294, 586-593.
[Dietze 1990] Dietze, E.C.; Magdalou, J.; Hammock, B.D. Human and murine cytosolic epoxide hydrolase: Physical and structural properties (1990), Int. J. Biochem., 22, 461-470.
[Thomas 1990] Thomas, H.; Schladt, L.; Doehmer, J.; Knehr, M.; Oesch, F. Rat and human liver cytosolic epoxide hydrolases: evidence for multiple forms at the level of protein and mRNA (1990), Environ. Health Perspect., 88, 49-55.
[Summerer 2002] Summerer, S.; Hanano, A.; Utsumi, S.; Arand, M.; Schuber, F.; Blee, E. Stereochemical features of the hydrolysis of 9,10-epoxystearic acid catalysed by plant and mammalian epoxide hydrolases (2002), Biochem. J., 366, 471-480.
[Reetz 2004] Reetz, M.T.; Torre, C.; Eipper, A.; Lohmer, R.; Hermes, M.; Brunner, B.; Maichele, A.; Bocola, M.; Arand, M.; Cronin, A.; Genzel, Y.; Archelas, A.; Furstoss, R. Enhancing the enantioselectivity of an epoxide hydrolase by directed evolution (2004), Org. Lett., 6, 177-180.
[Edqvist 2003] Edqvist, J.; Farbos, I. A germination-specific epoxide hydrolase from Euphorbia lagascae (2003), Planta, 216, 403-412.
[DuTeaux 2004] DuTeaux, S.B.; Newman, J.W.; Morisseau, C.; Fairbairn, E.A.; Jelks, K.; Hammock, B.D.; Miller, M.G. Epoxide hydrolases in the rat epididymis: possible roles in xenobiotic and endogenous fatty acid metabolism (2004), Toxicol. Sci., 78, 187-195.
[Yu 2004] Yu, Z.; Davis, B.B.; Morisseau, C.; Hammock, B.D.; Olson, J.L.; Kroetz, D.L.; Weiss, R.H. Vascular localization of soluble epoxide hydrolase in the human kidney (2004), Am. J. Physiol., 286, F720-726.
[Shin 2005] Shin, J.H.; Engidawork, E.; Delabar, J.M.; Lubec, G. Identification and characterization of soluble epoxide hydrolase in mouse brain by a robust protein biocehmical method (2005), Amino Acids, 28, 63-69.
[Morisseau 2005] Morisseau, C.; Hammock, B.D. Epoxide hydrolases: mechanisms, inhibitor designs, and biological roles (2005), Annu. Rev. Pharmacol. Toxicol., 45, 311-333.
[Srivastava 2004] Srivastava, P.K.; Sharma, V.K.; Kalonia, D.S.; Grant, D.F. Polymorphisms in human soluble epoxide hydrolase: effects on enzyme activity, enzyme stability, and quarternary structure (2004), Arch. Biochem. Biophys., 427, 164-169.
[Dietze 1991] Dietze, E.C.; Kuwano, E.; Casa, J.; Hammock, B.D. Inhibition of cytosolic epoxide hydrolase by trans-3-phenylglycidols (1991), Biochem. Pharmacol., 42, 1163-1175.
[Yu 2000] Yu, Z.; Xu, F.; Huse, L.M.; Morisseau, C.; Draper, A.J.; Newman, J.W.; Parker, C.; Graham, L.; Engler, M.M.; Hammock, B.D.; Zeldin, D.C.; Kroetz, D.L. Soluble epoxide hydrolase regulates hydrolysis of vasoactive epoxyeicosatrienoic acids (2000), Circ. Res., 87, 992-998.
[Dietze 1993a] Dietze, E.C.; Stephens, J.; Magdalou, J.; Bender, D.M.; Moyer, M.; Fowler, B.; Hammock, B.D. Inhibition of human and murine cytosolic epoxide hydrolase by group-selective reagents (1993), Comp. Biochem. Physiol. B, 104, 299-308.
[Arahira 2000] Arahira, M.; Nong, V.H.; Udaka, K.; Fukazawa, C. Purification, molecular cloning and ethylene-inducible expression of a soluble-type epoxide hydrolase from soybean (Glycine max [L.] Merr.) (2000), Eur. J. Biochem., 267, 2649-2657.
[Sellers 2005] Sellers, K.W.; Sun, C.; Diez-Freire, C.; Waki, H.; Morisseau, C.; Falck, J.R.; Hammock, B.D.; Paton, J.F.; Raizada, M.K. Novel mechanism of brain soluble epoxide hydrolase-mediated blood pressure regulation in the spontaneously hypertensive rat (2005), FASEB J., 19, 626-628.
[Mullen 1999] Mullen, R.T.; Trelease, R.N.; Duerk, H.; Arand.M.; Hammock, B.D.; Oesch, F.; Grant, D.F. Differential subcellular localization of endogenous and transfected soluble epoxide hydrolase in mammalian cells: evidence for isozyme variants (1999), FEBS Lett., 445, 301-305.
[Dietze 1993b] Dietze, E.D.; Kuwano, E.; Hammock, B.D. The interaction of cytosolic epoxide hydrolase with chiral epoxides (1993), Int. J. Biochem., 25, 43-52.
[Haeggstroem 1986] Haeggstroem, J.; Meijer, J.; Radmark, O. Leukotriene A4. Enzymatic conversion into 5,6-dihydroxy-7,9,11,14-eicosatetraenoic acid by mouse liver cytosolic epoxide hydrolase (1986), J. Biol. Chem., 261, 6332-6337.
[Enayetallah 2006b] Enayetallah, A.E.; French, R.A.; Barber, M.; Grant, D.F. Cell-specific subcellular localization of soluble epoxide hydrolase in human tissues (2006), J. Histochem. Cytochem., 54, 329-335.
[Stapleton 1994] Stapleton, A.; Beetham, J.K.; Pinot, F.; Garbarino, J.E.; Rockhold, D.R.; Friedman, M.; Hammock, B.D.; Belknap, W.R. Cloning and expression of soluble epoxide hydrolase from potato (1994), Plant J., 6, 251-258.
[Harris 2006] Harris, T.R.; Morisseau, C.; Walzem, R.L.; Ma, S.J.; Hammock, B.D. The cloning and characterization of a soluble epoxide hydrolase in chicken (2006), Poult. Sci., 85, 278-287.
[Cronin 2003] Cronin, A.; Mowbray, S.; Duerk, H.; Homburg, S.; Fleming, I.; Fisslthaler, B.; Oesch, F.; Arand, M. The N-terminal domain of mammalian soluble epoxide hydrolase is a phosphatase (2003), Proc. Natl. Acad. Sci. USA, 100, 1552-1557.
[Schmelzer 2005] Schmelzer, K.R.; Kubala, L.; Newman, J.W.; Kim, I.H.; Eiserich, J.P.; Hammock, B.D. Soluble epoxide hydrolase is a therapeutic target for acute inflammation (2005), Proc. Natl. Acad. Sci. USA, 102, 9772-9777.
[Newman 2005] Newman, J.W.; Morisseau, C.; Hammock, B.D. Epoxide hydrolases: their roles and interactions with lipid metabolism (2005), Prog. Lipid Res., 44, 1-51.
[Draper 1999] Draper, A.J.; Hammock, B.D. Inhibition of soluble and microsomal epoxide hydrolase by zinc and other metals (1999), Toxicol. Sci., 52, 26-32.
[Enayetallah 2006c] Enayetallah, A.E.; French, R.A.; Grant, D.F. Distribution of soluble epoxide hydrolase, cytochrome P450 2C8, 2C9, and 2J2 in human malignant neoplasms (2006), J. Mol. Histol., 37, 133-141.
[Labitzke 2007] Labitzke, E.M.; Diani-Moore, S.; Rifkind, A.B. Mitochondrial P450-dependent arachidonic acid metabolism by TCDD-induced hepatic CYP1A5; conversion of EETs to DHETs by mitochondrial soluble epoxide hydrolase (2007), Arch. Biochem. Biophys., 468, 70-81.
[Seubert 2006] Seubert, J.M.; Sinal, C.J.; Graves, J.; DeGraff, L.M.; Bradbury, J.A.; Lee, C.R.; Goralski, K.; Carey, M.A.; Luria, A.; Newman, J.W.; Hammock, B.D.; Falck, J.R.; Roberts, H.; Rockman, H.A.; Murphy, E.; Zeldin, D.C. Role of soluble epoxide hydrolase in postischemic recovery of heart contractile function (2006), Circ. Res., 99, 442-450.
[Sura 2008] Sura, P.; Sura, R.; Enayetallah, A.E.; Grant, D.F. Distribution and expression of soluble epoxide hydrolase in human brain (2008), J. Histochem. Cytochem., 56, 551-559.
[Ai 2007] Ai, D.; Fu, Y.; Guo, D.; Tanaka, H.; Wang, N.; Tang, C.; Hammock, B.D.; Shyy, J.Y.; Zhu, Y. Angiotensin II up-regulates soluble epoxide hydrolase in vascular endothelium in vitro and in vivo (2007), Proc. Natl. Acad. Sci. USA, 104, 9018-9023.
[Motoki 2008] Motoki, A.; Merkel, M.J.; Packwood, W.H.; Cao, Z.; Liu, L.; Iliff, J.; Alkayed, N.J.; Van Winkle, D.M. Soluble epoxide hydrolase inhibition and gene deletion are protective against myocardial ischemia-reperfusion injury in vivo (2008), Am. J. Physiol. Heart Circ. Physiol., 295, H2128-H2134.
[Decker 2009] Decker, M.; Arand, M.; Cronin, A. Mammalian epoxide hydrolases in xenobiotic metabolism and signalling (2009), Arch. Toxicol., 83, 297-318.
[Olearczyk 2009] Olearczyk, J.J.; Quigley, J.E.; Mitchell, B.C.; Yamamoto, T.; Kim, I.H.; Newman, J.W.; Luria, A.; Hammock, B.D.; Imig, J.D. Administration of a substituted adamantyl urea inhibitor of soluble epoxide hydrolase protects the kidney from damage in hypertensive Goto-Kakizaki rats (2009), Clin. Sci., 116, 61-70.
[Keserue 2008] Keserue, B.; Barbosa-Sicard, E.; Popp, R.; Fisslthaler, B.; Dietrich, A.; Gudermann, T.; Hammock, B.D.; Falck, J.R.; Weissmann, N.; Busse, R.; Fleming, I. Epoxyeicosatrienoic acids and the soluble epoxide hydrolase are determinants of pulmonary artery pressure and the acute hypoxic pulmonary vasoconstrictor response (2008), FASEB J., 22, 4306-4315.
[EnayetAllah 2008] EnayetAllah, A.E.; Luria, A.; Luo, B.; Tsai, H.J.; Sura, P.; Hammock, B.D.; Grant, D.F. Opposite regulation of cholesterol levels by the phosphatase and hydrolase domains of soluble epoxide hydrolase (2008), J. Biol. Chem., 283, 36592-36598.
[Revermann 2009] Revermann, M.; Barbosa-Sicard, E.; Dony, E.; Schermuly, R.T.; Morisseau, C.; Geisslinger, G.; Fleming, I.; Hammock, B.D.; Brandes, R.P. Inhibition of the soluble epoxide hydrolase attenuates monocrotaline-induced pulmonary hypertension in rats (2009), J. Hypertens., 27, 322-331.
[Cronin 2008] Cronin, A.; Homburg, S.; Duerk, H.; Richter, I.; Adamska, M.; Frere, F.; Arand, M. Insights into the catalytic mechanism of human sEH phosphatase by site-directed mutagenesis and LC-MS/MS analysis (2008), J. Mol. Biol., 383, 627-640.
[Fife 2008] Fife, K.L.; Liu, Y.; Schmelzer, K.R.; Tsai, H.J.; Kim, I.H.; Morisseau, C.; Hammock, B.D.; Kroetz, D.L. Inhibition of soluble epoxide hydrolase does not protect against endotoxin-mediated hepatic inflammation (2008), J. Pharmacol. Exp. Ther., 327, 707-715.
[Monti 2008] Monti, J.; Fischer, J.; Paskas, S.; Heinig, M.; Schulz, H.; Goesele, C.; Heuser, A.; Fischer, R.; Schmidt, C.; Schirdewan, A.; Gross, V.; Hummel, O.; Maatz, H.; Patone, G.; Saar, K.; Vingron, M.; Weldon, S.M.; Lindpaintner, K.; Hammock, B.D.; Rohde, K.; Dietz, R.; Cook, S.A.; Schunck, W.H.; Luft, F.C.; Hub, H.u.b.n. Soluble epoxide hydrolase is a susceptibility factor for heart failure in a rat model of human disease (2008), Nat. Genet., 40, 529-537.
[Morisseau 2008] Morisseau, C.; Hammock, B.D. Gerry Brooks and epoxide hydrolases: four decades to a pharmaceutical (2008), Pest Manag. Sci., 64, 594-609.
[Luria 2009] Luria, A.; Morisseau, C.; Tsai, H.J.; Yang, J.; Inceoglu, B.; De Taeye, B.; Watkins, S.M.; Wiest, M.M.; German, J.B.; Hammock, B.D. Alteration in plasma testosterone levels in male mice lacking soluble epoxide hydrolase (2009), Am. J. Physiol. Endocrinol. Metab., 297, E375-E383.
[Merkel 2010] Merkel, M.J.; Liu, L.; Cao, Z.; Packwood, W.; Young, J.; Alkayed, N.J.; Van Winkle, D.M. Inhibition of soluble epoxide hydrolase preserves cardiomyocytes: role of STAT3 signaling (2010), Am. J. Physiol. Heart Circ. Physiol., 298, H679-H687.
[Simpkins 2010] Simpkins, A.N.; Rudic, R.D.; Roy, S.; Tsai, H.J.; Hammock, B.D.; Imig, J.D. Soluble epoxide hydrolase inhibition modulates vascular remodeling (2010), Am. J. Physiol. Heart Circ. Physiol., 298, H795-H806.
[Manhiani 2009] Manhiani, M.; Quigley, J.E.; Knight, S.F.; Tasoobshirazi, S.; Moore, T.; Brands, M.W.; Hammock, B.D.; Imig, J.D. Soluble epoxide hydrolase gene deletion attenuates renal injury and inflammation with DOCA-salt hypertension (2009), Am. J. Physiol. Renal Physiol., 297, F740-F748.
[Revermann 2010a] Revermann, M.; Schloss, M.; Barbosa-Sicard, E.; Mieth, A.; Liebner, S.; Morisseau, C.; Geisslinger, G.; Schermuly, R.T.; Fleming, I.; Hammock, B.D.; Brandes, R.P. Soluble epoxide hydrolase deficiency attenuates neointima formation in the femoral cuff model of hyperlipidemic mice (2010), Arterioscler. Thromb. Vasc. Biol., 30, 909-914.
[Liu 2010] Liu, J.Y.; Yang, J.; Inceoglu, B.; Qiu, H.; Ulu, A.; Hwang, S.H.; Chiamvimonvat, N.; Hammock, B.D. Inhibition of soluble epoxide hydrolase enhances the anti-inflammatory effects of aspirin and 5-lipoxygenase activation protein inhibitor in a murine model (2010), Biochem. Pharmacol., 79, 880-887.
[Oguro 2009a] Oguro, A.; Sakamoto, K.; Suzuki, S.; Imaoka, S. Contribution of hydrolase and phosphatase domains in soluble epoxide hydrolase to vascular endothelial growth factor expression and cell growth (2009), Biol. Pharm. Bull., 32, 1962-1967.
[Mavrommatis 2010] Mavrommatis, Y.; Ross, K.; Rucklidge, G.; Reid, M.; Duncan, G.; Gordon, M.J.; Thies, F.; Sneddon, A.; de Roos, B. Intervention with fish oil, but not with docosahexaenoic acid, results in lower levels of hepatic soluble epoxide hydrolase with time in apoE knockout mice (2010), Br. J. Nutr., 103, 16-24.
[Bianco 2009] Bianco, R.A.; Agassandian, K.; Cassell, M.D.; Spector, A.A.; Sigmund, C.D. Characterization of transgenic mice with neuron-specific expression of soluble epoxide hydrolase (2009), Brain Res., 1291, 60-72.
[Keserue 2010] Keserue, B.; Barbosa-Sicard, E.; Schermuly, R.T.; Tanaka, H.; Hammock, B.D.; Weissmann, N.; Fisslthaler, B.; Fleming, I. Hypoxia-induced pulmonary hypertension: comparison of soluble epoxide hydrolase deletion vs. inhibition (2010), Cardiovasc. Res., 85, 232-240.
[Qiu 2011] Qiu, H.; Li, N.; Liu, J.Y.; Harris, T.R.; Hammock, B.D.; Chiamvimonvat, N. Soluble epoxide hydrolase inhibitors and heart failure (2011), Cardiovasc. Ther., 29, 99-111.
[Wang 2010] Wang, Y.X.; Ulu, A.; Zhang, L.N.; Hammock, B. Soluble epoxide hydrolase in atherosclerosis (2010), Curr. Atheroscler. Rep., 12, 174-183.
[Revermann 2010b] Revermann, M. Pharmacological inhibition of the soluble epoxide hydrolase-from mouse to man (2010), Curr. Opin. Pharmacol., 10, 173-178.
[Oguro 2009b] Oguro, A.; Fujita, N.; Imaoka, S. Regulation of soluble epoxide hydrolase (sEH) in mice with diabetes: high glucose suppresses sEH expression (2009), Drug Metab. Pharmacokinet., 24, 438-445.
[Tsai 2010] Tsai, H.J.; Hwang, S.H.; Morisseau, C.; Yang, J.; Jones, P.D.; Kasagami, T.; Kim, I.H.; Hammock, B.D. Pharmacokinetic screening of soluble epoxide hydrolase inhibitors in dogs (2010), Eur. J. Pharm. Sci., 40, 222-238.
[Iliff 2009] Iliff, J.J.; Alkayed, N.J. Soluble epoxide hydrolase inhibition: targeting multiple mechanisms of ischemic brain injury with a single agent (2009), Future Neurol., 4, 179-199.
[Barbosa-Sicard 2009] Barbosa-Sicard, E.; Froemel, T.; Keserue, B.; Brandes, R.P.; Morisseau, C.; Hammock, B.D.; Braun, T.; Krueger, M.; Fleming, I. Inhibition of the soluble epoxide hydrolase by tyrosine nitration (2009), J. Biol. Chem., 284, 28156-28163.
[Zhang 2009b] Zhang, W.; Iliff, J.J.; Campbell, C.J.; Wang, R.K.; Hurn, P.D.; Alkayed, N.J. Role of soluble epoxide hydrolase in the sex-specific vascular response to cerebral ischemia (2009), J. Cereb. Blood Flow Metab., 29, 1475-1481.
[Eldrup 2009] Eldrup, A.B.; Soleymanzadeh, F.; Taylor, S.J.; Muegge, I.; Farrow, N.A.; Joseph, D.; McKellop, K.; Man, C.C.; Kukulka, A.; De Lombaert, S. Structure-based optimization of arylamides as inhibitors of soluble epoxide hydrolase (2009), J. Med. Chem., 52, 5880-5895.
[Li 2009] Li, N.; Liu, J.Y.; Timofeyev, V.; Qiu, H.; Hwang, S.H.; Tuteja, D.; Lu, L.; Yang, J.; Mochida, H.; Low, R.; Hammock, B.D.; Chiamvimonvat, N. Beneficial effects of soluble epoxide hydrolase inhibitors in myocardial infarction model: Insight gained using metabolomic approaches (2009), J. Mol. Cell. Cardiol., 47, 835-845.
[Deng 2010] Deng, Y.; Theken, K.N.; Lee, C.R. Cytochrome P450 epoxygenases, soluble epoxide hydrolase, and the regulation of cardiovascular inflammation (2010), J. Mol. Cell. Cardiol., 48, 331-341.
[Luo 2010] Luo, P.; Chang, H.H.; Zhou, Y.; Zhang, S.; Hwang, S.H.; Morisseau, C.; Wang, C.Y.; Inscho, E.W.; Hammock, B.D.; Wang, M.H. Inhibition or deletion of soluble epoxide hydrolase prevents hyperglycemia, promotes insulin secretion, and reduces islet apoptosis (2010), J. Pharmacol. Exp. Ther., 334, 430-438.
[Xie 2010] Xie, W.; Tang, X.; Lu, Q.; Ames, R.S.; Ratcliffe, S.J.; Li, H. Development of a high throughput cell-based assay for soluble epoxide hydrolase using BacMam technology (2010), Mol. Biotechnol., 45, 207-217.
[Imig 2009] Imig, J.D.; Hammock, B.D. Soluble epoxide hydrolase as a therapeutic target for cardiovascular diseases (2009), Nat. Rev. Drug Discov., 8, 794-805.
[Marowsky 2009] Marowsky, A.; Burgener, J.; Falck, J.R.; Fritschy, J.M.; Arand, M. Distribution of soluble and microsomal epoxide hydrolase in the mouse brain and its contribution to cerebral epoxyeicosatrienoic acid metabolism (2009), Neuroscience, 163, 646-661.
[Cronin 2011] Cronin, A.; Decker, M.; Arand, M. Mammalian soluble epoxide hydrolase is identical to liver hepoxilin hydrolase (2011), J. Lipid Res., 52, 712-719.
[Wang 2013] Wang, Q.; Pang, W.; Cui, Z.; Shi, J.; Liu, Y.; Liu, B.; Zhou, Y.; Guan, Y.; Hammock, B.D.; Wang, Y.; Zhu, Y. Upregulation of soluble epoxide hydrolase in proximal tubular cells mediated proteinuria-induced renal damage (2013), Am. J. Physiol. Renal Physiol., 304, F168-F176.
[Purba 2014] Purba, E.R.; Oguro, A.; Imaoka, S. Isolation and characterization of Xenopus soluble epoxide hydrolase (2014), Biochim. Biophys. Acta, 1841, 954-962.
[Shihadih 2015] Shihadih, D.S.; Harris, T.R.; Yang, J.; Merzlikin, O.; Lee, K.S.; Hammock, B.D.; Morisseau, C. Identification of potent inhibitors of the chicken soluble epoxide hydrolase (2015), Bioorg. Med. Chem. Lett., 25, 276-279.
[Hung 2015] Hung, Y.W.; Hung, S.W.; Wu, Y.C.; Wong, L.K.; Lai, M.T.; Shih, Y.H.; Lee, T.S.; Lin, Y.Y. Soluble epoxide hydrolase activity regulates inflammatory responses and seizure generation in two mouse models of temporal lobe epilepsy (2015), Brain Behav. Immun., 43, 118-129.
[Harris 2013] Harris, T.R.; Hammock, B.D. Soluble epoxide hydrolase: gene structure, expression and deletion (2013), Gene, 526, 61-74.
[Morisseau 2014] Morisseau, C.; Wecksler, A.T.; Deng, C.; Dong, H.; Yang, J.; Lee, K.S.; Kodani, S.D.; Hammock, B.D. Effect of soluble epoxide hydrolase polymorphism on substrate and inhibitor selectivity and dimer formation (2014), J. Lipid Res., 55, 1131-1138.
[Lee 2012] Lee, J.P.; Yang, S.H.; Lee, H.Y.; Kim, B.; Cho, J.Y.; Paik, J.H.; Oh, Y.J.; Kim, D.K.; Lim, C.S.; Kim, Y.S. Soluble epoxide hydrolase activity determines the severity of ischemia-reperfusion injury in kidney (2012), PLoS ONE, 7, e37075.
[Liu 2015] Liu, J.Y.; Tsai, H.J.; Morisseau, C.; Lango, J.; Hwang, S.H.; Watanabe, T.; Kim, I.H.; Hammock, B.D. In vitro and in vivo metabolism of N-adamantyl substituted urea-based soluble epoxide hydrolase inhibitors (2015), Biochem. Pharmacol., 98, 718-731 .
[Yamanashi 2018] Yamanashi, H.; Boeglin, W.E.; Morisseau, C.; Davis, R.W.; Sulikowski, G.A.; Hammock, B.D.; Brash, A.R. Catalytic activities of mammalian epoxide hydrolases with cis and trans fatty acid epoxides relevant to skin barrier function (2018), J. Lipid Res., 59, 684-695 .
[Mangels 2016] Mangels, N.; Awwad, K.; Wettenmann, A.; Dos Santos, L.R.; Froemel, T.; Fleming, I. The soluble epoxide hydrolase determines cholesterol homeostasis by regulating AMPK and SREBP activity (2016), Prostaglandins Other Lipid Mediat., 125, 30-39 .